Relations of Homo sapiens ALMS1 in Comparative Toxicogenomics Database, through Pathway Commons
Pathway Commons computed the links between genes from records about chemicals. Many just mean that two genes share a chemical or a treatment in the cited papers.

ALMS1 has its state changed by AQP7 [PMID 11972053, 32406909]; AQP9 [PMID 11972053, 19341753, 32406909]; AS3MT [PMID 28537708, 32406909]; CTSL [PMID 23968587, 32406909]; GSTO1 [PMID 16930657, 32406909]; PNP [PMID 12928150, 19248796, 32406909]; SLCO1B1 [PMID 16479312, 32406909].
ALMS1 is affected by (-)-demecolcine [PMID 23649840]; 17beta-estradiol [PMID 31614463]; 2,2',4,4'-Tetrabromodiphenyl ether [PMID 31675489]; 2,3,7,8-tetrachlorodibenzodioxine [PMID 20106945, 21632981, 33387578]; 2,4,6-tribromophenol [PMID 31675489]; 2,4-dibromophenyl 2,4,6-tribromophenyl ether [PMID 31675489]; 3,3',5,5'-tetrabromobisphenol A [PMID 31675489]; FR900359 [PMID 37730182]; N(alpha)-methyl-L-tryptophan [PMID 31054353]; Vincristine [PMID 23649840]; aflatoxin B1 [PMID 21632981, 21641981, 22100608]; aflatoxin M1 [PMID 30928695]; all-trans-retinoic acid [PMID 15498508, 33167477]; aristolochic acid A [PMID 33212167]; arsenite(3-) [PMID 32406909]; benzo[a]pyrene [PMID 20064835, 20106945, 21632981]; benzo[a]pyrene diol epoxide I [PMID 26238291]; bisphenol A [PMID 31675489]; caffeine [PMID 35688186]; calcitriol [PMID 16002434]; camptothecin [PMID 30720231]; cisplatin [PMID 27392435]; copper(II) sulfate [PMID 19549813]; cyclosporin A [PMID 20106945]; decabromodiphenyl ether [PMID 31675489].
ALMS1 is affected by formaldehyde [PMID 23649840]; hydrogen peroxide [PMID 20044591]; lead diacetate [PMID 22839698]; levonorgestrel [PMID 19074003]; methylmercury chloride [PMID 28001369]; phenobarbital [PMID 35881160]; quercetin [PMID 21632981]; ribonucleotide; sunitinib [PMID 31533062]; tamibarotene [PMID 15498508]; testosterone undecanoate [PMID 19074003]; valproic acid [PMID 28001369]; zinc protoporphyrin [PMID 22839698].
ALMS1 is in a complex with G3BP1.